SynGO synapse annotation of Eif2s2
GO-CAM causal activity model. Organism: Mus musculus.
Rationale: The protein co-purifies with post-synaptic densities in a purification scheme starting from juvenile mouse hippocampus, and is identified by mass spectrometry. - The protein is listed in Sup.Table S12 tab "other fractions". 19/09/2018 Pim - Protein mentioned on row 2301 of Suppl.Table.12. Experimental description: "juvenile mouse hippocampus"

Annotated activities:
1. activity of Eif2s2 [cell fractionation, mass spectrometry: PMID 25211037]
   occurs in: synapse (part of hippocampal formation) [PMID 25211037]

Gene products: Eif2s2